Retinal degeneration in animal models with a defective visual cycle
Retinal degeneration in animal models with a defective visual cycle. Akiko Maeda, et al. Drug Discov Today Dis Models. 2013 Winter;10(4):e163-e172. PMC4157753, Figure 1

Vitamin A (all-trans-retinol) is supplied from blood circulation by the concerted action of serum retinol-binding protein (RBP), stimulated by retinoic acid 6 (STRA6), cellular retinol-binding protein type 1 (CRBP1) and lecithin:retinol acyl transferase (LRAT). Vitamin A is stored as all-trans-retinyl ester in the retinosomes of RPE cells. With all-trans-retinyl ester as substrate, RPE65 isomerizes the ester to 11-cis-retinol and then 11-cis-retinol dehydrogenases (RDHs) such as RDH5 and RDH11 oxidize 11-cis-retinol to 11-cis-retinal. 11-cis-Retinal binds to retinoid binding proteins including cellular retinaldehyde-binding protein (CRALBP) and inter-photoreceptor retinoid-binding protein (IRBP), and is then transported to photoreceptors to regenerate light-sensitive rhodopsin. When light hits the light-sensitive form of rhodopsin with 11-cis-retinal, 11-cis-retinal is photo-isomerized to all-trans-retinal. This conformational change initiates rhodopsin activation. All-trans-retinal is largely released from rhodopsin into the cytosolic lumen of rod photoreceptor cell outer segments, but a fraction remains in the intra-discal lumen. This portion of the aldehyde is flipped into the cytosolic lumen of photoreceptors by the ATP-binding cassette transporter (ABCA4), to join the rest of released all-trans-retinal that then becomes reduced by all-trans-retinol dehydrogenases (RDHs, including RDH8 and RDH12) to all-trans-retinol. All-trans-retinol is transported back to RPE cells by binding with IRBP and CRBP1. Impairment of any reaction in this cycle is closely associated with human retinal disorders (red). LCA, Leber congenital amaurosis; RP, retinitis pigmentosa; CRD, cone-rod dystrophy; FA, fundus albipunctatus; BD, Bothnia dystrophy; RPA, retinitis punctata albescens; SGD, Stargardt disease; AMD, age-related macular degeneration; Matthew-Wood Synd, Matthew-Wood Syndrome. This current work focuses mainly on models in mouse, which is rod dominant species, but identification of supplementary retinoid transformations in Müller cells could open the possibility to study the cone retinoid cycle that, in addition to the canonical retinoid cycle pathway, supports cone pigment regeneration [, –].Note that Stecher et. al. [] showed two pools of retinyl esters in the RPE, only one of which were substrates for retinoid isomerase. This discovery was followed by findings made by 1) Imanishi et al. who showed that a large amount of the esters are stored in retinosomes [, ]; and 2) Orban et al. and others showed that RPE65 does not localize retinosomes []. Thus, the fraction of retinyl esters embedded in the smooth ER are like the source of substrate for RPE65 (not distinct from retinosomes on the figures).

Possible Homo sapiens genes, matched automatically to the figure's text: RPE, RPE65, STRA6, LRAT, ABCA4
